MNXR148652: ribonucleoside-triphosphate reductase (thioredoxin)

Reaction: a ribonucleoside 5'-triphosphate (MNXM729013) + a reduced thioredoxin (MNXM741335) = an oxidized thioredoxin (MNXM729078) + a 2'-deoxyribonucleoside 5'-triphosphate (MNXM96330) + H2O (WATER)
Not balanced or not checked.
EC numbers: 1.17.4.2 (ribonucleoside-triphosphate reductase (thioredoxin))

The same reaction in each source database:
- MetaCyc 1.17.4.2-RXN: a 2'-deoxyribonucleoside 5'-triphosphate + an oxidized thioredoxin + H2O <= a ribonucleoside triphosphate + a reduced thioredoxin
